# stage II sporulation protein R
KEGG ortholog K06387
Symbol: spoIIR

Functional classification
- KEGG Orthology (KO) > Not Included in Pathway or Brite > Unclassified: signaling and cellular processes > Cell growth

Genes in model organisms
- Bacillus subtilis subsp. subtilis 168: spoIIR
